MNXR121665: reaction in the MetaNetX namespace

Reaction: 3-Hydroxy-2-oxindole-3-acetyl-aspartic acid + UDP-alpha-D-glucose = UDP + H(+) + 3-(O-beta-glucosyl)-(2-oxindol-3-yl)acetyl-L-aspartate
Mass and charge balanced.
Compounds:
- 3-Hydroxy-2-oxindole-3-acetyl-aspartic acid (MNXM10008; chebi:192275), C14H12N2O7, charge -2, SMILES O=C([O-])C[C@H](NC(=O)CC1(O)C(=O)NC2=C1C=CC=C2)C(=O)[O-]
- UDP-alpha-D-glucose (MNXM1364019; chebi:58885), C15H22N2O17P2, charge -2, SMILES O=C1C=CN([C@@H]2O[C@H](COP(=O)([O-])OP(=O)([O-])O[C@H]3O[C@H](CO)[C@@H](O)[C@H](O)[C@H]3O)[C@@H](O)[C@H]2O)C(=O)N1
- UDP (MNXM1102128; chebi:58223), C9H11N2O12P2, charge -3, SMILES O=C1C=CN([C@@H]2O[C@H](COP(=O)([O-])OP(=O)([O-])[O-])[C@@H](O)[C@H]2O)C(=O)N1
- H(+) (MNXM1; mnx:PROTON), H, charge 1, SMILES [H+]
- 3-(O-beta-glucosyl)-(2-oxindol-3-yl)acetyl-L-aspartate (MNXM728467; metacycM:3-O-BETA-GLUCOSYL-2-OXINDOLE-3-ACETYL-), C20H22N2O12, charge -2, SMILES O=C([O-])C[C@H](NC(=O)CC1(O[C@@H]2O[C@H](CO)[C@@H](O)[C@H](O)[C@H]2O)C(=O)NC2=C1C=CC=C2)C(=O)[O-]
EC numbers: 2.4.1

The same reaction in each source database:
- MetaCyc RXN-3202: UDP-alpha-D-glucose + (3-hydroxy-2-oxindol-3-yl)acetyl-L-aspartate => 3-(O-beta-glucosyl)-(2-oxindol-3-yl)acetyl-L-aspartate + UDP + H+
- ModelSEED rxn47166: UDP-glucose + 3-hydroxy-2-indolone-3-acetyl-aspartic acid = UDP + 3-(O-beta-glucosyl)-2-indolone-3-acetyl-aspartic acid
